MNXR188323: Transport of lignocericyl coenzyme A from cytosol to peroxisome.

Reaction: tetracosanoyl-CoA [side 1] + H(+) [side 2] + ADP [side 2] + phosphate [side 2] = tetracosanoyl-CoA [side 2] + ATP [side 2] + H2O [side 2]
Mass and charge balanced. Transport between compartments.
EC numbers: 3.6.3.47 (Transferred entry: 7.6.2.4)

The same reaction in each source database:
- BiGG LGNCCOAtcx (Transport of lignocericyl coenzyme A from cytosol to peroxisome.): ADP C10H12N5O10P2 [cytosol] + H+ [cytosol] + Phosphate [cytosol] + Lignocericyl coenzyme A [peroxisome] = ATP C10H12N5O13P3 [cytosol] + H2O H2O [cytosol] + Lignocericyl coenzyme A [cytosol]
- BiGG LGNCCOAtcx_1 (Transport of Lignocericyl Coenzyme A from Cytosol to Peroxisome.): ADP C10H12N5O10P2 [cytosol] + H+ [cytosol] + Phosphate [cytosol] + Tetracosanoyl CoA   n C240CoA  C45H78N7O17P3S [peroxisome] = ATP C10H12N5O13P3 [cytosol] + H2O H2O [cytosol] + Tetracosanoyl CoA   n C240CoA  C45H78N7O17P3S [cytosol]
- ModelSEED rxn18901 (ATP phosphohydrolase (fatty-acyl-CoA-transporting); 3.6.3.47-RXN.cx.metaexp.CPD-10280_CPD-10280; fatty-acyl-CoA-transporting ATPase): H2O [inside] + ATP [inside] + Lignoceroyl-CoA [inside] = ADP [inside] + Phosphate [inside] + H+ [inside] + Lignoceroyl-CoA [outside]
- VMH LGNCCOAtcx: Water [cytosol] + ATP [cytosol] + tetracosanoyl-CoA  (n-C24:0CoA) [cytosol] => h [cytosol] + ADP [cytosol] + hydrogenphosphate [cytosol] + tetracosanoyl-CoA  (n-C24:0CoA) [peroxisome]
